The proposed mechanism for chronic adrenergic stimulation induced heart failure via cAMP-PKA-PDE4D signaling pathway and protective mechanism of PDE4D inhibition
PDE4D inhibition ameliorates cardiac hypertrophy and heart failure by activating mitophagy. Jing Fu, et al. Redox Biol. 2025 Apr;81(NA). PMC11909752, F8

Schematic of the proposed mechanism for chronic adrenergic stimulation induced heart failure via cAMP-PKA-PDE4D signaling pathway and protective mechanism of PDE4D inhibition.Sustained adrenergic activation upregulates PDE4D expression via cAMP-PKA signaling, which in turn reduces cAMP-PKA activity, resulting in cardiomyocyte hypertrophy and mitochondrial injury via inhibition of CREB-SIRT1 signaling-mediated mitophagy. Pharmacological inhibition or knockdown of PDE4D reduced cAMP degradation and activates PKA-CREB-SIRT1 signaling, leading to a restoration of PINK1/Parkin-mediated mitophagy in cardiomyocytes, which may contribute to improvement of cardiac function and hypertrophy

Automatic matches of the figure's words to Homo sapiens gene names (unchecked): PDE4D, SIRT1, PINK1
